Organism: Homo sapiens

Receptors in cell-cell communication lists:
ABCC8 (ATP-binding cassette sub-family C member 8): listed by MetaLinksDB; metabolite inhibition; score 962
KCNJ1 (ATP-sensitive inward rectifier potassium channel 1): listed by MetaLinksDB; metabolite inhibition; score 800
KCNJ11 (ATP-sensitive inward rectifier potassium channel 11): listed by MetaLinksDB; metabolite inhibition; score 838
PPARG (Peroxisome proliferator-activated receptor gamma): listed by MetaLinksDB; metabolite binding; score 828; metabolite activation
SLC15A1 (Solute carrier family 15 member 1): listed by MetaLinksDB; metabolite inhibition; score 700

Ligand: Repaglinide